INP51 (SGD:S000001264)
Organism: Saccharomyces cerevisiae S288C
Type: Gene Ontology causal activity model

Annotated activities:
- INP51 acts in phosphatidylinositol dephosphorylation [PMID 9560389]
- INP51 has phosphatidylinositol-4,5-bisphosphate 5-phosphatase activity [PMID 9438131]
Other statements:
- INP51 (located in cytoplasm) [PMID 17452534]
- INP51 (located in membrane) [PMID 9560389]